Automatic matches of the figure's words to Mus musculus gene names (unchecked): Keap1, 106821731, Maf

Caption: Schematic describing induction of the Nrf2/ARE-detoxifying pathway by coffee, influenced by the genetic background of the individual.
Paper: Potential antioxidant response to coffee — A matter of genotype?. Ute Hassmann, et al. Meta Gene. 2014 Dec;2:525-539. PMC4287877, F4
Pathway figure: Schematic describing induction of the Nrf2/ARE-detoxifying pathway by coffee, influenced by the genetic background of the individual
